Elf3: innate immunity interactions
Curated in InnateDB. Organism: Mus musculus.

Elf3 interacts with Tgfbr2 (transcriptional regulation; Tgfbr2 dna). chromatin immunoprecipitation assays, kidney cell line, PMID 11893733
Tlr11 interacts with Elf3 (transcriptional regulation; Tlr11 dna). electrophoretic mobility supershift assay, epithelial cell of lung, lung, PMID 19801549; chromatin immunoprecipitation assays, epithelial cell of lung, lung, PMID 19801549